Reaction: acetyl-CoA + ATP + NADPH + 2 L-glutamate = 2-oxoglutarate + ADP + NADP(+) + CoA + N(2)-acetyl-L-ornithine + phosphate
Mass and charge balanced.
Compounds:
- acetyl-CoA (MNXM1104266; chebi:57288), C23H34N7O17P3S, charge -4, SMILES CC(=O)SCCNC(=O)CCNC(=O)[C@H](O)C(C)(C)COP(=O)([O-])OP(=O)([O-])OC[C@H]1O[C@@H](N2C=NC3=C2N=CN=C3N)[C@H](O)[C@@H]1OP(=O)([O-])[O-]
- ATP (MNXM3; chebi:30616), C10H12N5O13P3, charge -4, SMILES NC1=NC=NC2=C1N=CN2[C@@H]1O[C@H](COP(=O)([O-])OP(=O)([O-])OP(=O)([O-])[O-])[C@@H](O)[C@H]1O
- NADPH (MNXM738702; chebi:57783), C21H26N7O17P3, charge -4, SMILES NC(=O)C1=CN([C@@H]2O[C@H](COP(=O)([O-])OP(=O)([O-])OC[C@H]3O[C@@H](N4C=NC5=C4N=CN=C5N)[C@H](OP(=O)([O-])[O-])[C@@H]3O)[C@@H](O)[C@H]2O)C=CC1
- L-glutamate (MNXM741173; chebi:29985), C5H8NO4, charge -1, SMILES [NH3+][C@@H](CCC(=O)[O-])C(=O)[O-]
- 2-oxoglutarate (MNXM1368744; chebi:16810), C5H4O5, charge -2, SMILES O=C([O-])CCC(=O)C(=O)[O-]
- ADP (MNXM40333; chebi:456216), C10H12N5O10P2, charge -3, SMILES NC1=NC=NC2=C1N=CN2[C@@H]1O[C@H](COP(=O)([O-])OP(=O)([O-])[O-])[C@@H](O)[C@H]1O
- NADP(+) (MNXM5; chebi:58349), C21H25N7O17P3, charge -3, SMILES NC(=O)C1=CC=C[N+]([C@@H]2O[C@H](COP(=O)([O-])OP(=O)([O-])OC[C@H]3O[C@@H](N4C=NC5=C4N=CN=C5N)[C@H](OP(=O)([O-])[O-])[C@@H]3O)[C@@H](O)[C@H]2O)=C1
- CoA (MNXM727276; chebi:57287), C21H32N7O16P3S, charge -4, SMILES CC(C)(COP(=O)([O-])OP(=O)([O-])OC[C@H]1O[C@@H](N2C=NC3=C2N=CN=C3N)[C@H](O)[C@@H]1OP(=O)([O-])[O-])[C@@H](O)C(=O)NCCC(=O)NCCS
- N(2)-acetyl-L-ornithine (MNXM817; chebi:57805), C7H14N2O3, charge 0, SMILES CC(=O)N[C@@H](CCC[NH3+])C(=O)[O-]
- phosphate (MNXM9; chebi:43474), HO4P, charge -2, SMILES [H]OP(=O)([O-])[O-]

The same reaction in each source database:
- ModelSEED: ATP + NADPH + Acetyl-CoA + 2 L-Glutamate = NADP + ADP + Phosphate + CoA + 2-Oxoglutarate + N-Acetylornithine

Names: Lumped Acetylornithine Synthesis; JM_Cre_368; N-acetyl-gamma-glutamyl-phosphate reductase; amino-acid N-acetyltransferase; acetylornithine transaminase; acetylglutamate kinase
EC numbers: 1.2.1.38 (N-acetyl-gamma-glutamyl-phosphate reductase); 2.3.1.1 (amino-acid N-acetyltransferase); 2.6.1.11 (acetylornithine transaminase); 2.7.2.8 (acetylglutamate kinase)
Source identifiers: ModelSEED rxn33986
MetaNetX MNXR180478
